One subsystem of Recon3D, a genome-scale metabolic model of Homo sapiens, version 3.01: 32 reactions and 35 genes.

1. NAD Nucleosidase, Extracellular, EC 3.2.2.5
   H2O + NAD+ => H+ + Adenosine-5'-Diphosphate-Ribose + Nicotinamide  (extracellular space)
   Genes: CD38
   Evidence: PMID 8394137

2. NADP Nucleosidase, EC 3.2.2.6
   H2O + NADP+ => H+ + Adenosine-5'-Diphosphate-D-Ribose 2-Phosphate + Nicotinamide  (cytosol)
   Evidence: PMID 8382685
   Note: See EC 3.2.2.5 for NAD nucleosidase

3. Nicotinamide Ribotide (NMN) Synthetase, EC 2.4.2.12
   H+ + Nicotinamide + 5-Phospho-Alpha-D-Ribose 1-Diphosphate => Diphosphate + Nicotinamide Ribotide  (cytosol)
   Genes: NAMPT
   Evidence: PMID 19513556

4. Nicotinamide-Nucleotide Adenylyltransferase, EC 2.7.4.6
   H+ + ATP + Nicotinamide Ribotide <=> NAD+ + Diphosphate  (cytosol)
   Genes: NMNAT3 or NMNAT2 or NMNAT2

5. Nicotinamide-D-Ribonucleotide Amidohydrolase, EC 3.5.1.42
   H2O + Nicotinamide Ribotide <=> Ammonium + Nicotinate D-Ribonucleotide  (cytosol)
   Evidence: PMID 7021549

6. Nicotinate D-Ribonucleotide:Pyrophosphate Phosphoribosyltransferase, EC 2.4.2.11
   Diphosphate + Nicotinate D-Ribonucleotide <=> H+ + Nicotinate + 5-Phospho-Alpha-D-Ribose 1-Diphosphate  (cytosol)
   Genes: NAPRT or QPRT
   Evidence: PMID 17604275

7. Nucleotide Phosphatase, EC 2.4.2.1
   H+ + Nicotinate + Alpha-D-Ribose 1-Phosphate => Orthophosphate + Nicotinate D-Ribonucleoside  (cytosol)
   Genes: PNP

8. Nicotinate D-Ribonucleoside Kinase, EC 2.7.4.6
   ATP + Nicotinate D-Ribonucleoside => H+ + ADP + Nicotinate D-Ribonucleotide  (cytosol)
   Note: no gene or enzyme name known (in kegg) but reaction has to take place. IT

9. Deamino-NAD+ Nucleotidohydrolase, EC 3.6.1.9
   H2O + Deamino-Nad+ <=> 2 H+ + AMP + Nicotinate D-Ribonucleotide  (cytosol)
   Genes: (ENPP3 and NUDT12) or (ENPP1 and NUDT12)
   Evidence: PMID 11579996, 11946484

10. Nicotinate-Nucleotide Adenylyltransferase, EC 2.7.7.18
   H+ + ATP + Nicotinate D-Ribonucleotide => Diphosphate + Deamino-Nad+  (cytosol)
   Genes: NMNAT3 or NMNAT2 or NMNAT2 or NMNAT1
   Evidence: PMID 12574164, 14516279

11. NAD Synthase (Glutamine-Hydrolysing), EC 6.3.5.1
   H2O + ATP + L-Glutamine + Deamino-Nad+ => H+ + NAD+ + L-Glutamate + AMP + Diphosphate  (cytosol)
   Genes: NADSYN1

12. Deamido-NAD+:Ammonia Ligase (AMP-Forming), EC 6.3.5.1
   Ammonium + ATP + Deamino-Nad+ => H+ + NAD+ + AMP + Diphosphate  (cytosol)
   Genes: NADSYN1

13. Nicotinate D-Ribonucleotide Phosphohydrolase, EC 3.1.3.5
   H2O + Nicotinate D-Ribonucleotide => Orthophosphate + Nicotinate D-Ribonucleoside  (cytosol)
   Genes: NT5C2 or NT5C or NT5C1B or NT5C1B or NT5C1A or NT5C3A or NT5E

14. Nicotinate-Nucleotide Diphosphorylase (Carboxylating), EC 2.4.2.19
   2 H+ + 5-Phospho-Alpha-D-Ribose 1-Diphosphate + Quinolinic Acid => CO2 + Diphosphate + Nicotinate D-Ribonucleotide  (cytosol)
   Genes: QPRT
   Evidence: PMID 20206212

15. Nicotinamide N-Methyltransferase, EC 2.1.1.1
   S-Adenosyl-L-Methionine + Nicotinamide => 1-Methylnicotinamide + S-Adenosyl-L-Homocysteine  (cytosol)
   Genes: NNMT
   Evidence: PMID 8182091

16. Aldehyde:Oxygen Oxidoreductase, EC 1.2.3.1
   H2O + Oxygen + 1-Methylnicotinamide => Hydrogen Peroxide + H+ + N1-Methyl-4-Pyridone-5-Carboxamide  (cytosol)
   Genes: AOX1

17. Aldehyde:Oxygen Oxidoreductase, EC 1.2.3.1
   H2O + Oxygen + 1-Methylnicotinamide => Hydrogen Peroxide + H+ + N1-Methyl-2-Pyridone-5-Carboxamide  (cytosol)
   Genes: AOX1

18. Purine-Nucleoside Phosphorylase, EC 2.4.2, 2.4.2.1
   Orthophosphate + N-Ribosylnicotinamide <=> H+ + Nicotinamide + Alpha-D-Ribose 1-Phosphate  (cytosol)
   Genes: PNP
   Evidence: PMID 14704851, 9030766

19. Transport of NADP Nucleosidase, Extracellular, EC 3.2.2.6
   H2O + NADP+ => H+ + Adenosine-5'-Diphosphate-D-Ribose 2-Phosphate + Nicotinamide  (extracellular space)
   Genes: CD38
   Evidence: PMID 8394137
   Note: See EC 3.2.2.5 for NAD nucleosidase

20. Nicotinamide-Nucleotide Adenylyltransferase, Mitochondrial, EC 2.7.7.1
   H+ + ATP + Nicotinamide Ribotide => NAD+ + Diphosphate  (mitochondrion)
   Genes: NMNAT3
   Evidence: PMID 12574164

21. Nicotinamide-Nucleotide Adenylyltransferase, EC 2.7.7.1
   ATP + H+ + Nicotinamide Ribotide => Diphosphate + NAD+  (nucleus)
   Genes: NMNAT1
   Evidence: PMID 11027696, 11248244, 12574164

22. Nicotinate-Nucleotide Adenylyltransferase, Mitochondrial, EC 2.7.7.18
   H+ + ATP + Nicotinate D-Ribonucleotide => Diphosphate + Deamino-Nad+  (mitochondrion)
   Genes: NMNAT3
   Evidence: PMID 12574164

23. Nicotinate-Nucleotide Adenylyltransferase, EC 2.7.7.18
   ATP + H+ + Nicotinate D-Ribonucleotide => Diphosphate + Deamino-Nad+  (nucleus)
   Genes: NMNAT1
   Evidence: PMID 11027696, 12574164

24. Deamido-NAD+:Ammonia Ligase (AMP-Forming), EC 6.3.5.1
   ATP + Ammonium + Deamino-Nad+ => Diphosphate + H+ + NAD+ + AMP  (nucleus)
   Genes: NADSYN1

25. Ribosylnicotinamide Kinase, EC 2.7.1.22
   ATP + N-Ribosylnicotinamide => H+ + ADP + Nicotinamide Ribotide  (cytosol)
   Genes: NMRK1
   Evidence: PMID 15137942

26. NAD (P) Transhydrogenase, EC 1.6.1.2
   NADP+ [mitochondrion] + H+ [cytosol] + NADH [mitochondrion] => H+ [mitochondrion] + NADPH [mitochondrion] + NAD+ [mitochondrion]
   Genes: NNT or NNT
   Evidence: PMID 12223207, 8647343, 9524818
   Note: TDV (2-6-2003)

27. NAD Kinase, EC 2.7.1.23
   ATP + NAD+ => H+ + ADP + NADP+  (cytosol)
   Genes: NADK

28. NAD Nucleosidase, EC 3.2.2.5
   H2O + NAD+ => H+ + Adenosine-5'-Diphosphate-Ribose + Nicotinamide  (cytosol)
   Evidence: PMID 8382685

29. NAD+ Diphosphatase, EC 3.6.1.22
   H2O + NAD+ => 2 H+ + AMP + Nicotinamide Ribotide  (cytosol)
   Genes: NUDT12

30. Acid Phosphatase, EC 3.1.3.2
   H2O + NADP+ => Orthophosphate + NAD+  (cytosol)
   Genes: ACP3 or ACP5 or ACP4 or ACP1 or PXYLP1 or ACP6 or ACP7

31. NAD+:Protein-L-Arginine ADP-D-Ribosyltransferase, EC 2.4.2.31
   N(Omega)-(Adenosine-5'-Diphosphate-D-Ribosyl)-L-Arginine => H+ + Adenosine-5'-Diphosphate-Ribose + Protein-L-Arginine  (cytosol)
   Genes: SIRT6 or ART4 or ART1 or ART3 or ART5

32. NAD+:Protein-L-Arginine ADP-D-Ribosyltransferase, EC 2.4.2.31
   NAD+ + Protein-L-Arginine => H+ + Nicotinamide + Protein-Omega-N-(Adenosine-5'-Diphosphate-D-Ribosyl)-L-Arginine  (cytosol)
   Genes: SIRT6 or ART4 or ART1 or ART3 or ART5

Subsystem: NAD metabolism